Reaction catalysed:
- D-arabinitol 1-phosphate + NAD(+) = D-xylulose 5-phosphate + NADH + H(+)
Rhea reactions: D-arabinitol 1-phosphate + NAD(+) = D-xylulose 5-phosphate + NADH + H(+) (RHEA:26002)
Cofactors recorded on its proteins: Mn(2+) (1)

Swiss-Prot proteins (1 in 1 organisms):
- Enterococcus avium (Streptococcus avium): Q8KQL2

This is EC 1.1.1.301, D-arabitol-phosphate dehydrogenase.
Other names: APDH; D-arabitol 1-phosphate dehydrogenase; D-arabitol 5-phosphate dehydrogenase
Class: Oxidoreductases (EC 1.-.-.-) > Acting on the CH-OH group of donors (EC 1.1.-.-) > With NAD(+) or NADP(+) as acceptor (EC 1.1.1.-)
Comments:
- This enzyme participates in arabinitol catabolism.
- The enzyme also converts D-arabinitol 5-phosphate to D-ribulose 5-phosphate at a lower rate.
- Formerly EC 1.1.1.n10.
